3-(aryl)acrylate reductase
EC 1.3.8.15
Class: Oxidoreductases > Acting on the CH-CH group of donors > With a flavin as acceptor
Systematic name: 3-(phenyl)propanoate:electron-transfer flavoprotein 2,3-oxidoreductase
Also called: acdA (gene name)

Reaction
- (1) phloretate + electron-transfer flavoprotein = 4-coumarate + reduced electron-transfer flavoprotein
- (2) 3-phenylpropanoate + electron-transfer flavoprotein = trans-cinnamate + reduced electron-transfer flavoprotein
- (3) 3-(1H-indol-3-yl)propanoate + electron-transfer flavoprotein = 3-(indol-3-yl)acrylate + reduced electron-transfer flavoprotein

Reactions in KEGG
- Phloretate + Electron-transferring flavoprotein <=> 4-Coumarate + Reduced electron-transferring flavoprotein (R12534)
- Phenylpropanoate + Electron-transferring flavoprotein <=> trans-Cinnamate + Reduced electron-transferring flavoprotein (R12535)
- 3-(1H-Indol-3-yl)propanoate + Electron-transferring flavoprotein <=> 3-Indoleacrylate + Reduced electron-transferring flavoprotein (R12536)

Substrates
- phloretate; electron-transfer flavoprotein; 3-phenylpropanoate; 3-(1H-indol-3-yl)propanoate

Products
- 4-coumarate; reduced electron-transfer flavoprotein; trans-cinnamate; 3-(indol-3-yl)acrylate

Comment
- The enzyme, found in some amino acid-fermenting anaerobic bacteria, participates in the fermentation pathways of L-phenylalanine, L-tyrosine, and L-tryptophan. Unlike EC 1.3.1.31, 2-enoate reductase, this enzyme has minimal activity with crotonate.

Orthologs
- 3-(aryl)acrylate reductase (acdA, K24016)

History
- EC 1.3.8.15 created 2019

References
- Dodd D et al. A gut bacterial pathway metabolizes aromatic amino acids into nine circulating metabolites. Nature 551:648-652 (2017) PMID:29168502
